KCNJ1 (potassium inwardly rectifying channel subfamily J member 1)
Homo sapiens, PhosphoSitePlus regulatory sites

Protein type: Channel, potassium; Membrane protein, integral; Membrane protein, multi-pass
UniProt: P48048

Modified sites with a known effect (8):
- S4 phosphorylation: ____MNAsSRNVFDT | function: activity, induced; intracellular localization | PMID 12221079
- S44 phosphorylation: RQRARLVsKDGRCNI | domain IRK | function: protein processing; activity, inhibited | PMID 15987778; 18571730
- S183 phosphorylation: GAILAKIsRPKKRAK | domain IRK | function: activity, induced; intracellular localization | PMID 12221079
- T193 phosphorylation: KKRAKTItFSKNAVI | domain IRK_C | function: molecular association, regulation; activity, inhibited | protein binding: ROMK (disrupted) | note: regulates pH sensitivity of the channel | PMID 22139477
- S201 phosphorylation: FSKNAVIsKRGGKLC | domain IRK_C | function: activity, induced; intracellular localization | PMID 12221079
- S219 phosphorylation: RVANLRKsLLIGSHI | domain IRK_C | function: activity, induced; protein conformation; activity, inhibited | PMID 18547545; 18571730; 18620882
- S313 phosphorylation: ATCQVRTsYVPEEVL | domain IRK_C | function: activity, induced; protein conformation; activity, inhibited | PMID 18547545; 18571730; 18620882
- Y337 phosphorylation: SKTKEGKyRVDFHNF | domain IRK_C | function: intracellular localization; activity, inhibited | PMID 11719519; 12556363; 19706464
